MNXR193410: 3-hydroxy-2-methylbutyryl-CoA dehydrogenase

Reaction: NADH + a short-chain 2-methyl-3-oxoacyl-CoA = a short-chain (3S)-3-hydroxy-2-methylacyl-CoA + NAD(+)
Not balanced or not checked.
Compounds:
- NADH (MNXM10; chebi:57945), C21H27N7O14P2, charge -2, SMILES NC(=O)C1=CN([C@@H]2O[C@H](COP(=O)([O-])OP(=O)([O-])OC[C@H]3O[C@@H](N4C=NC5=C4N=CN=C5N)[C@H](O)[C@@H]3O)[C@@H](O)[C@H]2O)C=CC1
- a short-chain 2-methyl-3-oxoacyl-CoA (MNXM1134789; metacycM:Short-Chain-2-Methyl-3-oxoacyl-CoAs), C26H37N7O18P3S*, charge -4, SMILES [*]CC(=O)C(C)C(=O)SCCNC(=O)CCNC(=O)[C@H](O)C(C)(C)COP(=O)([O-])OP(=O)([O-])OC[C@H]1O[C@@H](N2C=NC3=C2N=CN=C3N)[C@H](O)[C@@H]1OP(=O)([O-])[O-]
- a short-chain (3S)-3-hydroxy-2-methylacyl-CoA (MNXM1134791; metacycM:Short-Chain-3S-Hydroxy-2-Methyl-CoAs), C26H39N7O18P3S*, charge -4, SMILES [*]C[C@H](O)C(C)C(=O)SCCNC(=O)CCNC(=O)[C@H](O)C(C)(C)COP(=O)([O-])OP(=O)([O-])OC[C@H]1O[C@@H](N2C=NC3=C2N=CN=C3N)[C@H](O)[C@@H]1OP(=O)([O-])[O-]
- NAD(+) (MNXM8; chebi:57540), C21H26N7O14P2, charge -1, SMILES NC(=O)C1=CC=C[N+]([C@@H]2O[C@H](COP(=O)([O-])OP(=O)([O-])OC[C@H]3O[C@@H](N4C=NC5=C4N=CN=C5N)[C@H](O)[C@@H]3O)[C@@H](O)[C@H]2O)=C1
EC numbers: 1.1.1.178 (3-hydroxy-2-methylbutyryl-CoA dehydrogenase)

The same reaction in each source database:
- MetaCyc RXN-21782: a short-chain (3S)-3-hydroxy-2-methylacyl-CoA + NAD+ => a short-chain 2-methyl-3-oxoacyl-CoA + NADH + H+
